A KEGG ortholog group

Pathways
* Cell cycle
* Progesterone-mediated oocyte maturation
* Viral carcinogenesis

Functional classification
* Chromosome > Eukaryotic Type > Centromeric chromatin formation proteins > SAC (spindle assembly checkpoint) factors > Core SAC proteins

Name of this ortholog: mitotic spindle assembly checkpoint protein MAD1
KEGG ortholog K06638
Symbol: MAD1L

Genes in model organisms
* Homo sapiens (human): MAD1L1

References
* Sun SC and Kim NH. Spindle assembly checkpoint and its regulators in meiosis. Hum Reprod Update 18:60-72 (2012)
